CCDC28B: innate immunity interactions
Curated in InnateDB. Organism: Homo sapiens.

EGR1 interacts with CCDC28B (physical association; CCDC28B dna). chromatin immunoprecipitation assay, prostate cancer cell line, PMID 19032775